A compound

Properties
Formula: C15H23NOS
Exact mass: 265.15
Mol weight: 265.4142

Classification
Pesticides > Pesticides > Herbicides > Thiocarbamate herbicides

This compound is Esprocarb.
KEGG compound C14526

Cross-references
CAS: 85785-20-2
PubChem: 17395526
ChEBI: 34743
NIKKAJI: J195.900J
